MNXR108389: protoaphin-aglucone hydro-lyase (cyclizing)

Reaction: protoaphin aglucone = xanthoaphin + H2O
Mass and charge balanced.
EC numbers: 4.2.1.73 (protoaphin-aglucone dehydratase (cyclizing))

The same reaction in each source database:
- KEGG R03742 (protoaphin-aglucone hydro-lyase (cyclizing)): Protoaphin aglucone <=> Xanthoaphin + H2O
- MetaCyc 4.2.1.73-RXN: H+ + protoaphin aglucone = H2O + xanthoaphin
- Rhea 23876: protoaphin aglucone = xanthoaphin + H2O
- ModelSEED rxn06468 (Protoaphin-aglucone hydro-lyase (cyclizing); R03742; protoaphin dehydratase; protoaphin dehydratase (cyclizing); protoaphin-aglucone dehydratase (cyclizing); protoaphin-aglucone hydro-lyase (cyclizing); protoaphin-aglucone hydro-lyase (cyclizing, xanthoaphin-forming)): H+ + Protoaphin aglucone = H2O + Xanthoaphin
